A biochemical reaction

Equation:
N-Formyl-4-amino-5-aminomethyl-2-methylpyrimidine + H2O <=> 4-Amino-5-aminomethyl-2-methylpyrimidine + Formate

Compounds:
- H2O (C00001, H2O)
- Formate (C00058, CH2O2)
- N-Formyl-4-amino-5-aminomethyl-2-methylpyrimidine (C19872, C7H10N4O)
- 4-Amino-5-aminomethyl-2-methylpyrimidine (C20267, C6H10N4)

Substrate-product pairs:
- N-Formyl-4-amino-5-aminomethyl-2-methylpyrimidine / 4-Amino-5-aminomethyl-2-methylpyrimidine (RC00197)

Pathways:
- Thiamine metabolism (map00730)
- Metabolic pathways (map01100)

Name of this reaction: N-formyl-4-amino-5-aminomethyl-2-methylpyrimidine amidohydrolase
KEGG reaction R11313

Enzymes:
- (EC 3.5.1.-)

Orthologs:
- formylaminopyrimidine deformylase (ylmB, K20895)
- formylaminopyrimidine deformylase / aminopyrimidine aminohydrolase (TENA_E, K20896): Arabidopsis AT3G16990
